superpathway of guanosine nucleotides de novo biosynthesis II

Organisms with evidence: Homo sapiens, Escherichia coli str. K-12 substr. MG1655, Glycine max, Saccharomyces cerevisiae, Arabidopsis thaliana, Saccharomyces cerevisiae S288C, Salmonella enterica subsp. enterica serovar Typhimurium
Source: MetaCyc
The source copy stores no step order; order and directions below are inferred from shared metabolites.

Reaction steps:
1. IMP + H2O + NAD+ <=> XMP + NADH + H+ (EC 1.1.1.205; IMP-DEHYDROG-RXN)
   enzyme: inosine-5'-monophosphate dehydrogenase [Homo sapiens], encoded by IMPDH1 (P20839); inhibited by mizoribine 5'-monophosphate (competitive)
   enzyme: inosine-5'-monophosphate dehydrogenase, gene not recorded
   enzyme: inosine 5'-monophosphate dehydrogenase [Escherichia coli], encoded by guaB (b2508); activated by K+, Cs+, ammonium, Rb+; inhibited by ATP, GMP (competitive), ribavirin-5'-monophosphate, ppGpp (competitive), 3-deaza-GMP, XMP (competitive); located in cytosol
   enzyme: IMP dehydrogenase, gene not recorded (protein IMP dehydrogenase monomer)
   enzyme: inosine-5'-monophosphate dehydrogenase [Homo sapiens], encoded by IMPDH2 (P12268)
   enzyme: inosine 5'-monophosphate dehydrogenase [Glycine max], encoded by IMPDH
2. XMP + H2O + L-glutamine + ATP => 2 H+ + L-glutamate + GMP + diphosphate + AMP (EC 6.3.5.2; GMP-SYN-GLUT-RXN)
   enzyme: GMP synthase [Saccharomyces cerevisiae], encoded by GUA1 (YMR217W)
   enzyme: xanthosine-5'-phosphate:L-glutamine amido-ligase (AMP-forming) [Escherichia coli], encoded by guaA (b2507); cofactors: Mg2+; inhibited by 5,5'-dithio-bis-2-nitrobenzoate, 6-diazo-5-oxo-L-norleucine (irreversible), tris, 3-bromopyruvate, psicofuranine (irreversible), N2-hydroxyguanosine 5'-monophosphate (competitive), diphosphate (competitive), acivicin, p-chloromercuribenzoate; located in cytosol
3. ATP + GMP <=> ADP + GDP (EC 2.7.4.8; GUANYL-KIN-RXN)
   enzyme: guanylate kinase [Escherichia coli], encoded by gmk (b3648); cofactors: Mg2+; activated by ammonium, K+; inhibited by AMP, dGTP (competitive), IMP, dXMP, guanosine (competitive), GDP (competitive), GTP (competitive); located in cytosol
   enzyme: GMP kinase [Saccharomyces cerevisiae], encoded by GUK1 (YDR454C); cofactors: Mg2+
   enzyme: GMP kinase [Homo sapiens], encoded by GUK1 (Q16774); located in cytosol
   enzyme: GMP kinase [Arabidopsis thaliana], encoded by AGK1 (At2g41880)
4. GDP + a reduced thioredoxin => dGDP + an oxidized thioredoxin + H2O (EC 1.17.4.1; GDPREDUCT-RXN)
   enzyme: GDP reductase [Arabidopsis thaliana], encoded by RNR1 (At2g21790) + RNR2A (At3g23580); cofactors: binuclear non-heme iron cluster
   enzyme: GDP reductase [Escherichia coli], encoded by nrdA (b2234) + nrdB (b2235); located in cytosol
   enzyme: GDP reductase [Homo sapiens], encoded by RRM1 (P23921) + RRM2 (P31350); cofactors: binuclear non-heme iron cluster; located in cytosol
   enzyme: GDP reductase [Saccharomyces cerevisiae], encoded by RNR2 (YJL026W) + RNR4 (YGR180C) + RNR1 (YER070W), RNR3 (YIL066C)
5. GDP + a reduced NrdH glutaredoxin-like protein => dGDP + an oxidized NrdH glutaredoxin-like protein + H2O (EC 1.17.4.1; RXN0-748)
   enzyme: GDP reductase [Salmonella enterica], encoded by nrdF (STM2808) + nrdE (STM2807); activated by ATP (allosteric); inhibited by dATP (competitive)
   enzyme: 2'-deoxyguanosine 5'-diphosphate:oxidized NrdH glutaredoxin-like protein oxidoreductase [Escherichia coli], encoded by nrdE (b2675) + nrdF (b2676); located in cytosol
6. ATP + dGDP => ADP + dGTP (EC 2.7.4.6; DGDPKIN-RXN)
   enzyme: dGDP kinase [Escherichia coli], encoded by ndk (b2518), adk (b0474); located in cytosol
   enzyme: dGDP kinase [Arabidopsis thaliana], encoded by NDPK1 (At4g09320)
   enzyme: dGDP kinase [Homo sapiens], encoded by NME1 (P15531) + NME2 (P22392)
   enzyme: dGDP kinase [Saccharomyces cerevisiae], encoded by YNK1 (YKL067W)
   follows step 4
7. ATP + GDP => ADP + GTP (EC 2.7.4.6; GDPKIN-RXN)
   enzyme: GDP kinase [Saccharomyces cerevisiae], encoded by YNK1 (YKL067W)
   enzyme: GDP kinase [Escherichia coli], encoded by ndk (b2518), adk (b0474); located in cytosol
   enzyme: GDP kinase [Homo sapiens], encoded by NME1 (P15531) + NME2 (P22392)
   enzyme: GDP kinase [Arabidopsis thaliana], encoded by NDPK1 (At4g09320)
8. formate + GTP + H+ => dGTP + CO2 + H2O (EC 1.1.98.6; RXN0-746)
   enzyme: GTP reductase [Escherichia coli], encoded by nrdD (b4238); activated by dTTP; inhibited by dATP; located in cytosol

Genes (27): IMPDH1, guaB, IMPDH2, IMPDH, GUA1, guaA, gmk, GUK1, AGK1, RNR1, RNR2A, nrdA, nrdB, RRM1, RRM2, RNR2, RNR4, RNR3, nrdF, nrdE, ndk, NDPK1, NME1, NME2, adk, YNK1, nrdD

Identifier: PWY-6125
Pathway class: Purine Nucleotide De Novo Biosynthesis
Part of: superpathway of purine nucleotides de novo biosynthesis II
Sub-pathways: guanosine deoxyribonucleotides de novo biosynthesis II; guanosine ribonucleotides de novo biosynthesis
Linked pathways: GMP -> guanine and guanosine salvage I; IMP -> Inosine-5'-phosphate Biosynthesis
Expected taxonomic range: Bacteria
Key reactions: GTP reductase; 2'-deoxyguanosine 5'-diphosphate:oxidized NrdH glutaredoxin-like protein oxidoreductase
